Reaction: 1,2-Diacyl-sn-glycerol(18:2(9Z,12Z)/20:5(5Z,8Z,11Z,14Z,17Z)) (MNXM1091559) + Phosphatidylethanolamine(18:2(9Z,12Z)/18:2(9Z,12Z)) (MNXM1093887) = 1-18:2(9Z,12Z)-2-lysophosphatidylethanolamine (MNXM1091656) + Triacylglycerol (18:2(9Z,12Z)/20:5(5Z,8Z,11Z,14Z,17Z)/18:2(9Z,12Z)) (MNXM1094223)
Not balanced or not checked.
Compounds:
- 1,2-Diacyl-sn-glycerol(18:2(9Z,12Z)/20:5(5Z,8Z,11Z,14Z,17Z)) (MNXM1091559; biggM:12dgr182n6205n3)
- Phosphatidylethanolamine(18:2(9Z,12Z)/18:2(9Z,12Z)) (MNXM1093887; biggM:pe182_9_12)
- 1-18:2(9Z,12Z)-2-lysophosphatidylethanolamine (MNXM1091656; biggM:1agpe182)
- Triacylglycerol (18:2(9Z,12Z)/20:5(5Z,8Z,11Z,14Z,17Z)/18:2(9Z,12Z)) (MNXM1094223; biggM:tag182n6205n3182n6)

The same reaction in each source database:
- BiGG: 1-18:2(9Z,12Z)-2-lysophosphatidylethanolamine + Triacylglycerol (18:2(9Z,12Z)/20:5(5Z,8Z,11Z,14Z,17Z)/18:2(9Z,12Z)) = 1,2-Diacyl-sn-glycerol(18:2(9Z,12Z)/20:5(5Z,8Z,11Z,14Z,17Z)) + Phosphatidylethanolamine(18:2(9Z,12Z)/18:2(9Z,12Z))

Names: Phospholipid: diacylglycerol acyltransferase (18:2(9Z,12Z)/20:5(5Z,8Z,11Z,14Z,17Z)/18:2(9Z,12Z))

Source identifiers: BiGG PLDAGAT_LNA_EPA_LNA_PE_13_c
MetaNetX MNXR161559
